Mycoplasma hyopneumoniae Infection Activates the NOD1 Signaling Pathway to Modulate Inflammation
Mycoplasma hyopneumoniae Infection Activates the NOD1 Signaling Pathway to Modulate Inflammation. Wei Liu, et al. Front Cell Infect Microbiol. 2022;12:927840. PMC9304885, F7

Schematic representation of the NOD1-RIP2 signaling pathway in M. hyopneumoniae invasion of alveolar macrophages.

Possible Homo sapiens genes, matched automatically to the figure's text: TNF, EIF4G2, PSMD2, VCP, CFDP1, GEMIN4, RIPK2, ARHGEF28, NFKB1, MYD88, TRIM69, TICAM1, MAP1LC3A
